Reaction: 5,6-dihydrothymine (MNXM1372219) [side 1] = 5,6-dihydrothymine (MNXM1372219) [side 2]
Mass and charge balanced. Transport between compartments.

The same reaction in each source database:
- BiGG: 5,6-Dihydrothymine [extracellular] = 5,6-Dihydrothymine [cytosol]
- BiGG: 5,6-Dihydrothymine [model boundary] = 5,6-Dihydrothymine [extracellular]
- BiGG: 5,6-Dihydrothymine [cytosol] = 5,6-Dihydrothymine [mitochondrion]

Names: Transport of 5, 6-Dihydrothymine, Diffusion; Exchange of 5, 6-Dihydrothymine; Facilitated diffusion

Source identifiers: BiGG 56DTHMtd, BiGG EX_56dthm_e, BiGG r0975
MetaNetX MNXR105411
